MNXR123554: trans-Delta20-39-hydroxy-40-methyl-C60:1-[acp] reductase

Reaction: a trans-keto-C61-meroacyl-[acp] = a trans-delta20-39-oxo-40-methyl-C60:1-[acp]
Mass and charge balanced.
Compounds:
- a trans-keto-C61-meroacyl-[acp] (MNXM13083; metacycM:trans-20-CP-22-Me-39-keto-40-Me-C61-ACPs), C74H139N3O10PS*2, charge -1, SMILES [*]N[C@@H](COP(=O)([O-])OCC(C)(C)[C@@H](O)C(=O)NCCC(=O)NCCSC(=O)CCCCCCCCCCCCCCCCCC[C@H]1C[C@@H]1C(C)CCCCCCCCCCCCCCCCC(=O)C(C)CCCCCCCCCCCCCCCCC)C([*])=O
- a trans-delta20-39-oxo-40-methyl-C60:1-[acp] (MNXM148021; metacycM:trans-D20-39-oxo-40-Me-C60-1-ACPs), C74H139N3O10PS*2, charge -1, SMILES [*]N[C@@H](COP(=O)([O-])OCC(C)(C)[C@@H](O)C(=O)NCCC(=O)NCCSC(=O)CCCCCCCCCCCCCCCCCC/C=C/C(C)CCCCCCCCCCCCCCCCC(=O)C(C)CCCCCCCCCCCCCCCCCC)C([*])=O

The same reaction in each source database:
- MetaCyc RXN1G-3667 (trans-Delta20-39-hydroxy-40-methyl-C60:1-[acp] reductase): a trans-delta20-39-oxo-40-methyl-C60:1-[acp] => a trans-keto-C61-meroacyl-[acp]
- ModelSEED rxn43716 (trans-delta20-39-hydroxy-40-methyl-C60:1-[acp] reductase): a trans-delta20-39-oxo-40-methyl-C60:1-[acp] = a trans-keto-C61-meroacyl-[acp]
